MNXR170557: reaction in the MetaNetX namespace

Reaction: an N-acyl-sphingoid base (MNXM1364139) + H(+) (MNXM1) + mannosylinositol-1-phosphate (MNXM61129) = a mannosylinositol-1-phospho-N-acyl-sphingoid base (MNXM727372) + H2O (WATER)
Mass and charge balanced.
Compounds:
- an N-acyl-sphingoid base (MNXM1364139; chebi:83273), C4H7NO3*2, charge 0, SMILES [*]C(=O)N[C@@H](CO)[C@@H]([*])O
- H(+) (MNXM1; mnx:PROTON), H, charge 1, SMILES [H+]
- mannosylinositol-1-phosphate (MNXM61129; chebi:139147), C12H21O14P, charge -2, SMILES O=P([O-])([O-])O[C@@H]1[C@H](O)[C@H](O)[C@@H](O)[C@H](O)[C@H]1OC1O[C@H](CO)[C@@H](O)[C@H](O)[C@@H]1O
- a mannosylinositol-1-phospho-N-acyl-sphingoid base (MNXM727372; chebi:64997), C16H27NO16P*2, charge -1, SMILES [*]C(=O)N[C@@H](COP(=O)([O-])O[C@@H]1[C@H](O)[C@H](O)[C@@H](O)[C@H](O)[C@H]1OC1O[C@H](CO)[C@@H](O)[C@H](O)[C@@H]1O)[C@@H]([*])O
- H2O (WATER; mnx:WATER), H2O, charge 0, SMILES [H]O[H]

The same reaction in each source database:
- Rhea 55696: a mannosylinositol-1-phospho-N-acyl-sphingoid base + H2O = mannosylinositol-1-phosphate + an N-acyl-sphingoid base + H(+)
